Pathway figure: Unlocking the Non-IgE-Mediated Pseudo-Allergic Reaction Puzzle with Mas-Related G-Protein Coupled Receptor Member X2 (MRGPRX2)
Paper: Unlocking the Non-IgE-Mediated Pseudo-Allergic Reaction Puzzle with Mas-Related G-Protein Coupled Receptor Member X2 (MRGPRX2). Mukesh Kumar, et al. Cells. 2021 May;10(5):1033. PMC8146469, F1
Possible Homo sapiens genes, matched automatically to the figure's text: VIP, EPO, MRGPRX2, IL33
Possible Mus musculus genes, matched automatically to the figure's text: Vip, Epo, Mrgprx2

Caption: Schematic diagram showing mast cells receptors (FcεRI and MRGPRX2), MRGPRX2 ligands (agonist and antagonist) and different states of mast cells. The agonists are broadly divided into peptides and non-peptides (drugs). In an unbound state (where no ligand binds to MRGPRX2), the mast cells are in resting state. For agonists binding to MRGPRX2, the conformational changes in the receptor lead to activation of the G protein and downstream signaling pathway. This state is known as the degranulation state; the activated MRGPRX2 leads to exocytosis, MC degranulation and release of vasoactive and inflammatory mediators. However, the binding of antagonist to MRGPRX2 prevented receptor activation and inhibited MC degranulation and release of inflammatory mediators, which is known as the non-degranulation state.
